yeast-GEM: Pyruvate metabolism
Organism: Saccharomyces cerevisiae S288C
24 reactions and 28 genes.

1. acetyl-CoA synthetase, EC 6.2.1.1
   acetate + ATP + CoA => acetyl-CoA + AMP + diphosphate  (cytoplasm)
   Genes: ACS1 [YAL054C] or ACS2 [YLR153C]
   Evidence: PMID 8910545

2. malate synthase, EC 2.3.3.9
   acetyl-CoA + glyoxylate + H2O => (S)-malate + CoA + H+  (cytoplasm)
   Genes: DAL7 [YIR031C] or MLS1 [YNL117W]

3. acetyl-CoA synthetase nuclear, EC 6.2.1.1
   acetate + ATP + CoA => acetyl-CoA + AMP + diphosphate  (nucleus)
   Genes: ACS2 [YLR153C]
   Evidence: PMID 16857587

4. homocitrate synthase, EC 2.3.3.14
   2-oxoglutarate + acetyl-CoA + H2O => CoA + H+ + homocitrate  (nucleus)
   Genes: LYS21 [YDL131W] or LYS20 [YDL182W]
   Note: MetaNetX ID curated (PR #220)

5. aldehyde dehydrogenase (acetylaldehyde, NADP), EC 1.2.1.5
   acetaldehyde + H2O + NADP(+) => acetate + 2 H+ + NADPH  (mitochondrion)
   Genes: ALD5 [YER073W] or ALD4 [YOR374W]
   Evidence: PMID 15256563

6. acetyl-CoA synthetase, EC 6.2.1.1
   acetate + ATP + CoA => acetyl-CoA + AMP + diphosphate  (mitochondrion)
   Genes: ACS1 [YAL054C]

7. acetyl-CoA hydrolase, EC 3.1.2.1
   acetyl-CoA + H2O => acetate + CoA + H+  (mitochondrion)
   Genes: ACH1 [YBL015W]

8. succinyl-CoA:acetate CoA transferase, EC 3.1.2.1
   acetate + succinyl-CoA <=> acetyl-CoA + succinate  (mitochondrion)
   Genes: ACH1 [YBL015W]
   Evidence: PMID 19298859

9. homocitrate synthase, EC 2.3.3.14
   2-oxoglutarate + acetyl-CoA + H2O => CoA + H+ + homocitrate  (mitochondrion)
   Genes: LYS21 [YDL131W] or LYS20 [YDL182W]
   Note: MetaNetX ID curated (PR #220)

10. hydroxyacylglutathione hydrolase, EC 3.1.2.6
   (R)-S-lactoylglutathione + H2O => (R)-lactate + glutathione + H+  (mitochondrion)
   Genes: GLO4 [YOR040W]

11. (R)-lactate:ferricytochrome-c 2-oxidoreductase, EC 1.1.2.4, 1.1.99.-
   (R)-lactate + 2 ferricytochrome c => 2 ferrocytochrome c + pyruvate  (mitochondrion)
   Genes: (DLD2 [YDL178W] and CYC7 [YEL039C]) or (DLD2 [YDL178W] and CYC1 [YJR048W])
   Note: MetaNetX ID curated (PR #220)

12. (R)-2-hydroxyglutarate:pyruvate oxidoreductase, EC 1.1.99.40
   pyruvate + 2-hydroxyglutarate => (R)-lactate + 2-oxoglutarate  (mitochondrion)
   Genes: DLD2 [YDL178W] or DLD3 [YEL071W]
   Note: New rxns from databases curation (PR #304)

13. malate synthase, EC 2.3.3.9
   acetyl-CoA + glyoxylate + H2O => (S)-malate + CoA + H+  (peroxisome)
   Genes: MLS1 [YNL117W]
   Evidence: PMID 11846793

14. malic enzyme (NAD), EC 1.1.1.38
   (S)-malate + NAD => CO2 + NADH + pyruvate  (mitochondrion)
   Genes: MAE1 [YKL029C]
   Evidence: PMID 9603875, 15491864, 22851014

15. malic enzyme (NADP), EC 1.1.1.38
   (S)-malate + NADP(+) => CO2 + NADPH + pyruvate  (mitochondrion)
   Genes: MAE1 [YKL029C]
   Evidence: PMID 9603875, 15491864, 22851014

16. (R)-lactate:ferricytochrome-c 2-oxidoreductase, EC 1.1.2.4, 1.1.99.-
   (R)-lactate [cytoplasm] + 2 ferricytochrome c [mitochondrion] => 2 ferrocytochrome c [mitochondrion] + pyruvate [cytoplasm]
   Genes: (DLD1 [YDL174C] and CYC7 [YEL039C]) or (DLD1 [YDL174C] and CYC1 [YJR048W]) or (CYC7 [YEL039C] and DLD3 [YEL071W]) or (DLD3 [YEL071W] and CYC1 [YJR048W])
   Note: MetaNetX ID curated (PR #220)

17. pyruvate carboxylase, EC 6.4.1.1
   ATP + bicarbonate + pyruvate => ADP + H+ + oxaloacetate + phosphate  (cytoplasm)
   Genes: PYC2 [YBR218C] or PYC1 [YGL062W]

18. oxaloacetate carboxy-lyase (pyruvate-forming), EC 4.1.3.17, 4.1.1.3
   H+ + oxaloacetate => CO2 + pyruvate  (cytoplasm)
   Genes: YER010C
   Note: added after new annotation (PR #142)

19. (S)-lactate:ferricytochrome-c 2-oxidoreductase, EC 1.1.2.3
   (S)-lactate [cytoplasm] + 2 ferricytochrome c [mitochondrion] => 2 ferrocytochrome c [mitochondrion] + pyruvate [cytoplasm]
   Genes: (CYC7 [YEL039C] and CYB2 [YML054C]) or (CYC1 [YJR048W] and CYB2 [YML054C])
   Note: MetaNetX ID curated (PR #220)

20. hydroxyacylglutathione hydrolase, EC 3.1.2.6
   (R)-S-lactoylglutathione + H2O => (R)-lactate + glutathione + H+  (cytoplasm)
   Genes: GLO2 [YDR272W]

21. (R)-lactate hydro-lyase, EC 4.2.1.130
   (R)-lactate + H+ <=> H2O + methylglyoxal  (cytoplasm)
   Genes: HSP31 [YDR533C] or SNO4 [YMR322C] or HSP33 [YOR391C] or HSP32 [YPL280W]
   Note: added after new annotation (PR #142)

22. L-lactaldehyde:NADP+ 1-oxidoreductase, EC 1.1.1.-, 1.1.1.21, 1.1.1.265, 1.1.1.283
   H+ + methylglyoxal + NADPH => (S)-lactaldehyde + NADP(+)  (cytoplasm)
   Genes: GRE3 [YHR104W] or GRE2 [YOL151W]
   Evidence: PMID 12722185

23. lactaldehyde dehydrogenase
   (S)-lactaldehyde + H2O + NAD => (S)-lactate + 2 H+ + NADH  (cytoplasm)
   Genes: GRE2 [YOL151W]
   Evidence: PMID 3908097

24. lactoylglutathione lyase, EC 4.4.1.5
   glutathione + methylglyoxal => (R)-S-lactoylglutathione  (cytoplasm)
   Genes: GLO1 [YML004C]

Genes: DLD1, CYC7, CYC1, DLD3, DLD2, CYB2, ACH1, ACS1, ACS2, ALD5, ALD4, LYS21, LYS20, GLO2, GLO4, GRE3, GRE2, GLO1, DAL7, MLS1, MAE1, PYC2, PYC1, YER010C, HSP31, SNO4, HSP33, HSP32